Text mining of the figure suggests these Homo sapiens genes: MST1, SAV1, LATS1, LATS2, MOB1A, YAP1
Text mining of the figure suggests these Mus musculus genes: Mst1, Sav1, Lats1, Lats2, Mob1a, Mob1b, Yap1

Caption: Disruption of Hippo signalling by deleting core kinase components (MST1, MST2, SAV1, MOB1A, MOB1B, LATS1, LATS2 and Merlin) leads to uncontrolled proliferation of hepatocytes and bile duct epithelial cells (cholangiocytes). Transgenic mice with deficiency in Hippo pathway show spontaneous liver tumours derived from hepatocytes and/or cholangiocytes, as well as hepatomegaly caused by expansion of hepatocytes. Notably, Sav1-knockout mice exhibit expansion of hepatic progenitor cells, which is not observed in mice with deficiency of other Hippo pathway components. On the other hand, induced ectopic expression of YAP1 converts hepatocytes into progenitor or ductal-like cells. These observations indicate a unique role of SAV1 in regulating YAP1 activities in hepatic progenitor roles. LATS, large tumour suppressor; MOB1, Mob1 homologue protein; MST, mammalian ste20-like kinase; SAV1, salvador family WW domain-containing protein 1; YAP1, Yes-associated protein 1.
Paper: The Hippo pathway in intestinal regeneration and disease. Audrey W. Hong, et al. Nat Rev Gastroenterol Hepatol. ;13(6):324-337. PMC5642988, F6
Pathway figure: Hippo pathway in intestinal regeneration and disease
